DNA-Segment-Placeholder (cpd26898) in ModelSEED biochemistry

Synonyms: a DNA segment

MetaCyc DNA-Segment-Placeholder

Formed in:
- DNA-with-Holiday-Junctions <=> DNA-Segment-Placeholder (rxn26018, EC 3.6.1.-)
Consumed in:
- DNA-Segment-Placeholder <=> DNA-Segment-in-Reverse-Orientations (rxn26098, EC 5.99.1.-)